Caption: The conversion of cholesterol to OSW‐1. (A) The proposed pathway leading to OSW‐1 biosynthesis; (B) the culture of aseptic seedlings used for D7‐cholesterol feeding; (C) the extracted ion chromatogram (Rt 37.09 min, a) and corresponding mass spectrum (b) for the crude extract of O. saundersiae fed with D7‐labelled cholesterol; (D) the extracted ion chromatogram (Rt 37.39 min, a) and corresponding mass spectrum (b) for the crude extract of O. saundersiae treated with the acetone (200 μL)‐Tween 80 (200 μL) solvent mixture; (E) the in planta conversion from D7‐cholesterol to D7‐OSW‐1
Paper: The clarification of two hydroxylation steps in the conversion of cholesterol to OSW‐1 in Ornithogalum saundersiae
. Shu‐Yue Zhang, et al. Plant Biotechnol J. 2025 Sep;23(9). PMC12392950, F1
Pathway figure: Conversion of cholesterol to OSW‐1
